A compound

## Properties
* Formula: C30H48O2
* Exact mass: 440.3654
* Mol weight: 440.70

Name of this compound: Karounidiol
KEGG compound C17394

## Cross-references
* CAS: 118117-31-0
* PubChem: 96023747
* ChEBI: 81057
* NIKKAJI: J514.544I
